ANGPT1 (Homo sapiens): relations recorded in Comparative Toxicogenomics Database
This database curates links between chemicals and genes. Its gene-to-gene pairs are inferred by rule, often only because both genes are linked to the same chemical, so the cited papers may not show a direct effect.

ANGPT1 controls expression of FAS [PMID 15763944]; FASLG [PMID 15763944]; IFNA1 [PMID 17786339]; TP53 [PMID 15763944].
ANGPT1 has its expression controlled by INS [PMID 28628672]; NOG [PMID 27188386]; TGFB1 [PMID 30165855].
ANGPT1 is affected by 17beta-estradiol [PMID 15350545, 16705744, 20660070, 30165855]; 3-isobutyl-1-methyl-7H-xanthine [PMID 16997883, 28628672]; 5-fluorouracil [PMID 17786339]; 8-Br-cAMP [PMID 16997883]; Arsenic [PMID 19654921, 24675094, 36861143]; Arsenic Trioxide [PMID 20458559]; CGP 52608 [PMID 28238834]; Copper [PMID 30911355]; Glyphosate [PMID 31295307]; JWH-133 [PMID 26467187]; LY294002 [PMID 15763944]; Lasiocarpine [PMID 30465738]; N(alpha)-methyl-L-tryptophan [PMID 31054353]; N-acetyl-L-cysteine [PMID 19622383]; S-(1,2-dichlorovinyl)-L-cysteine [PMID 35811015]; Selenium [PMID 19244175]; Vitamin E [PMID 19244175]; aflatoxin B1 [PMID 20106945, 22100608]; all-trans-retinoic acid [PMID 21934132, 33167477]; arachidonyl-2'-chloroethylamide [PMID 26467187]; belinostat [PMID 26272509, 27188386]; benzo[a]pyrene [PMID 27901495]; bisphenol A [PMID 27685785, 30816183, 34947998]; bisphenol F [PMID 30951980, 33476716]; cadmium dichloride [PMID 12160620].
ANGPT1 is affected by cannabidiol [PMID 32656944]; capsaicin [PMID 21310942]; chelator [PMID 30911355]; cisplatin [PMID 20705681]; cyclophosphamide [PMID 17403535]; cyclosporin A [PMID 20106945]; cylindrospermopsin [PMID 24921660]; dexamethasone [PMID 16997883, 28628672]; dorsomorphin [PMID 27188386]; doxorubicin [PMID 25896364, 29803840]; geldanamycin [PMID 26705709]; genistein [PMID 16705744]; hydrogen peroxide [PMID 20044591]; iloprost [PMID 16373414]; indometacin [PMID 28628672]; lipopolysaccharide [PMID 35811015]; methotrexate [PMID 21819747]; methylmercury chloride [PMID 28001369]; paclitaxel [PMID 20705681]; panobinostat [PMID 26272509, 27188386]; paracetamol [PMID 29067470, 33387578]; phenylmercury acetate [PMID 26272509, 27188386]; poly(vinyl chloride) [PMID 12809767]; progesterone [PMID 20660070]; propanal [PMID 26079696].
ANGPT1 is affected by rofecoxib [PMID 17070997]; roxarsone [PMID 18414637]; silicon dioxide [PMID 25895662]; sodium arsenite [PMID 19622383, 25493608, 34032870]; temozolomide [PMID 31758290]; testosterone enanthate [PMID 17440010]; thimerosal [PMID 27188386]; torcetrapib [PMID 23228038]; trichostatin A [PMID 24935251, 26272509, 27188386]; tyrphostin AG 1478 [PMID 16373414]; valproic acid [PMID 23179753, 24383497, 24935251, 25979313, 26272509, 27188386 and 1 more]; vorinostat [PMID 26272509, 27188386].
ANGPT1 is in a complex with RORA.